Causal activity model. Organism: Drosophila melanogaster.

1. 3',2'-cyclic GMP-AMP synthase activity, enabled by cGlr2 [PMID 34261128]
   part of: defense response to virus [PMID 34261128]
   provides input for step 6 (Sting 3',2'-cyclic GMP-AMP binding) [PMID 34261128]

2. 2',3'-cyclic GMP-AMP synthase activity, enabled by cGlr2 [PMID 34261128]
   part of: defense response to virus [PMID 34261128]
   provides input for step 3 (Sting 2',3'-cyclic GMP-AMP binding) [PMID 34261128]

3. 2',3'-cyclic GMP-AMP binding, enabled by Sting [PMID 33262294]
   part of: defense response to virus [PMID 33262294]
   directly positively regulates (+) step 7 (Rel DNA-binding transcription factor activity, RNA polymerase II-specific) [PMID 33262294]

4. double-stranded RNA binding, enabled by cGlr1 [PMID 34261127]
   part of: response to exogenous dsRNA (part of defense response to virus) [PMID 34261127]
   directly positively regulates (+) step 5 (cGlr1 3',2'-cyclic GMP-AMP synthase activity) [PMID 34261127]

5. 3',2'-cyclic GMP-AMP synthase activity, enabled by cGlr1 [PMID 34261127, PMID 34261128]
   part of: defense response to virus [PMID 34261127, PMID 34261128]
   provides input for step 6 (Sting 3',2'-cyclic GMP-AMP binding) [PMID 34261127, PMID 34261128]

6. 3',2'-cyclic GMP-AMP binding, enabled by Sting [PMID 34261127]
   part of: defense response to virus [PMID 34261127]
   directly positively regulates (+) step 7 (Rel DNA-binding transcription factor activity, RNA polymerase II-specific) [PMID 30119996]

7. DNA-binding transcription factor activity, RNA polymerase II-specific, enabled by Rel [PMID 19135474]
   part of: defense response to virus [PMID 30119996]

Gene products: Rel, Sting, cGlr1, cGlr2

Model: cGAS-Sting pathway (Drosophila)